Pyrilamine
organism not stated, Comparative Toxicogenomics Database, MeSH D011738

Pyrilamine results in decreased activity of protein:
- HRH1 (PMID 8866624)

Interactions in context:
- Pyrilamine binds to and results in decreased activity of HRH1 protein (PMID 11134603, 16236138, 16914292)
